Enzyme: pitrilysin
EC 3.4.24.55
Class: Hydrolases > Acting on peptide bonds (peptidases) > Metalloendopeptidases
Also called: Escherichia coli protease III; protease Pi; proteinase Pi; PTR; Escherichia coli metalloproteinase Pi

## Reaction
* Preferential cleavage of -Tyr16! Leu- and -Phe25! Tyr-bonds of oxidized insulin B chain. Also acts on other substrates of less than 7 kDa such as insulin and glucagon

## Comment
* From the periplasmic space of Escherichia coli. Inhibited by EDTA and 1,10-phenanthroline; not thiol-dependent. Type example of peptidase family M16

## Orthologs
* protease III (ptrA, K01407): E. coli ptrA

## History
* EC 3.4.24.55 created 1992 as EC 3.4.99.44, transferred 1993 to EC 3.4.24.55 (EC 3.4.99.45 created 1992, incorporated 1993)

## References
* Finch PW et al. Complete nucleotide sequence of the Escherichia coli ptr gene encoding protease III. Nucleic Acids Res 14:7695-703 (1986) PMID:3534791
* Affholter JA et al. Human insulin-degrading enzyme shares structural and functional homologies with E. coli protease III. Science 242:1415-8 (1988) PMID:3059494
* Becker AB and Roth RA. An unusual active site identified in a family of zinc metalloendopeptidases. Proc Natl Acad Sci U S A 89:3835-9 (1992) PMID:1570301
* Ding L et al. Comparison of the enzymatic and biochemical properties of human insulin-degrading enzyme and Escherichia coli protease III. J Biol Chem 267:2414-20 (1992) PMID:1733942
* Anastasi A et al. Characterization of the bacterial metalloendopeptidase pitrilysin by use of a continuous fluorescence assay. Biochem J 290 ( Pt 2):601-7 (1993) PMID:7680857
